Pathway: 7,8-dihydroneopterin triphosphate biosynthesis
Organism: Salmonella arizonae (strain ATCC BAA-731 / CDC346-86 / RSK2980)

Class: Cofactor biosynthesis

Sub-pathway: 7,8-dihydroneopterin triphosphate from GTP
Step 1 of 1: GTP cyclohydrolase 1, gene folE (SARI_00699), UniProt A9MK63, EC 3.5.4.16
  GTP + H2O = 7,8-dihydroneopterin 3'-triphosphate + formate + H(+) [RHEA:17473]
  Evidence for the pathway: by sequence model
